MNXR156947: Nodcoa exchange

Reaction: Nonadecan-1-ol-CoA (MNXM1093435) [side 1] = Nonadecan-1-ol-CoA (MNXM1093435) [side 2]
Mass and charge balanced. Transport between compartments.
Compounds:
- Nonadecan-1-ol-CoA (MNXM1093435; biggM:nodcoa)

The same reaction in each source database:
- BiGG EX_nodcoa_e (Nodcoa exchange): Nonadecan-1-ol-CoA [model boundary] = Nonadecan-1-ol-CoA [extracellular]
- BiGG NODCOAt (NODCOA IN): Nonadecan-1-ol-CoA [cytosol] = Nonadecan-1-ol-CoA [extracellular]
